DDT degradation in an organism that the file does not name
Subsystem of Published model mus_musculus, a genome-scale metabolic model of an organism that the file does not name. It holds 2 reactions.
The model file names no subsystems; reactions are grouped by the subsystem or pathway that their identifiers have in BiGG, VMH, KEGG or MetaCyc, so a group may be only a fragment of its pathway.

1. rxn03569
   Oxygen + 1,1-Dichloro-2-(dihydroxy-4'-chlorophenyl)-2-(4'-chlorophenyl)ethylene => 6-Oxo-2-hydroxy-7-(4'-chlorophenyl)-3,8,8-trichloroocta-2E,4E,7E-trienoate  (cytosol)

2. rxn03570
   Oxygen + 2,3-Dihydroxy 1,1,1-Trichloro-2,2-bis(4'-chlorophenyl)ethane => 6-Oxo-2-hydroxy-7-(4'-chlorophenyl)-3,8,8,8-tetrachloroocta-2E,4E-dienoate  (cytosol)